Target: HSH2D
Organism: Homo sapiens
Identifier: Q96JZ2
Protein name: Hematopoietic SH2 domain-containing protein

Regulation collected from pathway and interaction resources:
- TNK2 (Activated CDC42 kinase 1) acts on HSH2D [HINT, HPRD, Lit-BM-17, PhosphoPoint; PMID 11700021, 25814554]
- FES (Tyrosine-protein kinase Fes/Fps) acts on HSH2D [HPRD, Lit-BM-17, PhosphoPoint; PMID 11700021]
- AR (Androgen receptor) regulates transcription of HSH2D [HTRIdb; PMID 20610535]

Intercellular roles and location: intracellular
NetPath pathways: Thymic stromal lymphopoietin (TSLP)